Rpl8: innate immunity interactions
Curated in InnateDB. Organism: Mus musculus.

- Complex of 3 interactors (physical association). anti tag coimmunoprecipitation, B cell, spleen, PMID 23553835
- Eed interacts with Rpl8 (physical association). coimmunoprecipitation, stem cell, embryo, PMID 24457600; affinity chromatography technology, PMID 24457600